Organism: Pseudomonas aeruginosa PAO1
Location: Cytoplasmic Membrane
General function: cellular protein metabolic process, secretion, proteolysis, signal peptide processing
Specific function: aminoacyl-tRNA hydrolase activity, aspartic-type endopeptidase activity

## Reactions
a prolipoprotein + H2O => a lipoprotein + a cleaved lipoprotein signal peptide

## Gene Ontology
Component: membrane; plasma membrane
Function: aminoacyl-tRNA hydrolase activity; aspartic-type endopeptidase activity
Process: cellular protein metabolic process; secretion; proteolysis; signal peptide processing

Protein: prolipoprotein signal peptidase (lspA, PA4559)